Caption: Recursive partitioning analyses based on tumor location
Paper: Germline polymorphisms in genes involved in the Hippo pathway as recurrence biomarkers in stage II/III colon cancer. Ana Sebio, et al. Pharmacogenomics J. 2016 Aug;16(4):312-319. PMC4792794, F2
Pathway figure: Recursive partitioning analyses based on tumor location
